RHEA:44484: polyprenyldihydroxybenzoate methyltransferase

Enzyme classification: EC 2.1.1.114, polyprenyldihydroxybenzoate methyltransferase
Equation: 3,4-dihydroxy-5-(all-trans-octaprenyl)benzoate + S-adenosyl-L-methionine = 4-hydroxy-3-methoxy-5-(all-trans-octaprenyl)benzoate + S-adenosyl-L-homocysteine + H(+)
Participants:
- 3,4-dihydroxy-5-(all-trans-octaprenyl)benzoate [3,4-dihydroxy-5-all-trans-octaprenylbenzoate]: CHEBI:84452; formula C47H69O4, charge -1; SMILES CC(C)=CCC/C(C)=C/CC/C(C)=C/CC/C(C)=C/CC/C(C)=C/CC/C(C)=C/CC/C(C)=C/CC/C(C)=C/Cc1cc(C(=O)[O-])cc(O)c1O
- S-adenosyl-L-methionine [S-adenosyl-L-methionine zwitterion]: CHEBI:59789; formula C15H23N6O5S, charge 1; SMILES C[S+](CC[C@H]([NH3+])C(=O)[O-])C[C@H]1O[C@@H](n2cnc3c(N)ncnc32)[C@H](O)[C@@H]1O
- 4-hydroxy-3-methoxy-5-(all-trans-octaprenyl)benzoate [3-methoxy-4-hydroxy-5-all-trans-octaprenylbenzoate]: CHEBI:84456; formula C48H71O4, charge -1; SMILES COc1cc(C(=O)[O-])cc(C/C=C(\C)CC/C=C(\C)CC/C=C(\C)CC/C=C(\C)CC/C=C(\C)CC/C=C(\C)CC/C=C(\C)CCC=C(C)C)c1O
- S-adenosyl-L-homocysteine [S-adenosyl-L-homocysteine zwitterion]: CHEBI:57856; formula C14H20N6O5S, charge 0; SMILES Nc1ncnc2c1ncn2[C@@H]1O[C@H](CSCC[C@H]([NH3+])C(=O)[O-])[C@@H](O)[C@H]1O
- H(+) [hydron]: CHEBI:15378; formula H, charge 1; SMILES [H+]
Reaction SMILES (left to right): CC(C)=CCC/C(C)=C/CC/C(C)=C/CC/C(C)=C/CC/C(C)=C/CC/C(C)=C/CC/C(C)=C/CC/C(C)=C/CC1=CC(C(=O)[O-])=CC(O)=C1O.C[S+](CC[C@H]([NH3+])C(=O)[O-])C[C@H]1O[C@@H](N2C=NC3=C2N=CN=C3N)[C@H](O)[C@@H]1O>>COC1=C(O)C(C/C=C(\C)CC/C=C(\C)CC/C=C(\C)CC/C=C(\C)CC/C=C(\C)CC/C=C(\C)CC/C=C(\C)CCC=C(C)C)=CC(C(=O)[O-])=C1.NC1=NC=NC2=C1N=CN2[C@@H]1O[C@H](CSCC[C@H]([NH3+])C(=O)[O-])[C@@H](O)[C@H]1O.[H+]
Status: approved, chemically balanced.
Gene Ontology function: GO:0010420 polyprenyldihydroxybenzoate methyltransferase activity
Cross-references: MetaCyc RXN-9280
Specific form of: a 3,4-dihydroxy-5-(all-trans-polyprenyl)benzoate + S-adenosyl-L-methionine = a 4-hydroxy-3-methoxy-5-(all-trans-polyprenyl)benzoate + S-adenosyl-L-homocysteine + H(+) (RHEA:44452)
